LSM6 (Homo sapiens): relations recorded in Comparative Toxicogenomics Database
Pathway Commons computed the links between genes from records about chemicals. Many just mean that two genes share a chemical or a treatment in the cited papers.

LSM6 has its state changed by AQP7 [PMID 11972053, 32406909]; AQP9 [PMID 11972053, 19341753, 32406909]; AS3MT [PMID 28537708, 32406909]; CTSL [PMID 23968587, 32406909]; GSTO1 [PMID 16930657, 32406909]; PNP [PMID 12928150, 19248796, 32406909]; SLCO1B1 [PMID 16479312, 32406909].
LSM6 is affected by (+)-catechin [PMID 24763279]; (-)-epigallocatechin 3-gallate [PMID 22079256]; CGP 52608 [PMID 28238834]; Gold [PMID 25523186]; Resveratrol [PMID 23557933]; all-trans-retinoic acid [PMID 21934132, 33167477]; arsenite(3-) [PMID 32406909]; benzo[a]pyrene [PMID 22316170, 27901495]; benzo[a]pyrene diol epoxide I [PMID 20382639]; bisphenol A [PMID 31601247, 33670352, 35598803]; cisplatin [PMID 27392435]; copper(II) sulfate [PMID 19549813]; cyclosporin A [PMID 25270620, 25562108]; disodium selenite [PMID 18175754]; fulvestrant [PMID 31601247]; hydrogen peroxide [PMID 18951874]; ozone [PMID 35430440]; pinosylvin [PMID 23333577]; potassium chromate [PMID 22079256]; pyrimidifen [PMID 33512557]; sodium arsenite [PMID 28595984, 29361514, 34032870]; urethane [PMID 28818685]; valproic acid [PMID 29154799].
LSM6 is in a complex with G3BP1; RORA.